# hsa-miR-187
Organism: Homo sapiens
Identifier: MIMAT0000262

Regulation collected from pathway and interaction resources:
- TLR4 (Toll-like receptor 4) induces transcription of hsa-miR-187 [TransmiR; PMID 23071313]